Wnt-Frizzled signaling pathway regulates PS exposure and apoptosis
Winding through the WNT pathway during cellular development and demise. F. Li, et al. Histol Histopathol. ;21(1):103-124. PMC2247407, F3

The Wnt-Frizzled signaling pathway regulates PS exposure and apoptosis. The Wnt protein binds to its Frizzled receptors resulting in the activation of Dishevelled followed by the inhibition of GSK-3β (glycogen synthase kinase), Axin and APC (adenomatous polyposis coli) tumor suppressor protein complex. The suppressed GSK-3β, Axin and APC complex prevents phosphorylation (p) of β-catenin and leads to the accumulation of β-catenin. β-catenin enters into cellular nucleus and contributes to the formation of Lef/Tcf (lymphocyte enhancer factor/T cell factor) and β-catenin complex that may cooperate with factors activated by other signaling pathways resulting in cellular proliferation, differentiation, survival and apoptosis through the induction of target nuclear gene transcription. In addition, the binding of Wnt to Frizzled receptors also can directly activate Akt that prevents the activity of GSK-3β and blocks Mito (mitochondrial) Cyto (cytochrome) c release. The inhibition of Cyto c release from Mito leads to the reduction of caspase activity followed by the decrease of DNA fragmentation and phosphatidylserine (PS) exposure resulting in the prevention of apoptosis.
